RUBCN (KIAA0226)
Signalling relations curated in SPIKE. Organism: Homo sapiens.

Member of: hVPs34 Complex III (complex)
Downstream: RUBCN inhibits (-) BECN1 by physical interaction [Matsunaga 2009, PMID 19270696] [Zhong 2009, PMID 19270693]
Interacts with: PIK3C3 (IP) [PMID 21062745]; Lysosome [PMID 19270696]; UVRAG (IP) [PMID 20562859]